Organism: Homo sapiens
EC: 2.7.1.20

Reactions catalysed
6-Methylthiopurine 5'-monophosphate ribonucleotide + Adenosine triphosphate <=> 6-methylmercaptopurine riboside + Adenosine diphosphate

Function
ATP dependent phosphorylation of adenosine and other related nucleoside analogs to monophosphate derivatives. Serves as a potential regulator of concentrations of extracellular adenosine and intracellular adenine nucleotides.

Enzyme or complex: Adenosine kinase (ADK, UniProt P55263)